Regulator: BHLHE23 (basic helix-loop-helix family member e23)
Species: Homo sapiens
Database: CollecTRI2
Regulator class: DNA-binding transcription factor
Content: signed links from curated resources and from text mining of abstracts (ExTRI2); counts in brackets are statements of an increase or a decrease

Activated targets (9):
- JUN (Jun proto-oncogene, AP-1 transcription factor subunit): ExTRI2; PMID 16901783
- KCNMA1 (potassium calcium-activated channel subfamily M alpha 1): ExTRI2; PMID 32203982
- KCNU1 (potassium calcium-activated channel subfamily U member 1): ExTRI2; PMID 19578543
- KLF4 (KLF transcription factor 4): ExTRI2; PMID 38034500
- NOTCH1 (notch receptor 1): ExTRI2; PMID 33182055
- PTHLH (parathyroid hormone like hormone): ExTRI2 (2 up, 0 down); PMID 26432258
- STAT3 (signal transducer and activator of transcription 3): ExTRI2; PMID 16901783
- TWF1 (twinfilin actin binding protein 1): ExTRI2; PMID 8707838
- YAP1 (Yes1 associated transcriptional regulator): ExTRI2; PMID 33182055

Repressed targets (2):
- SYT17 (synaptotagmin 17): ExTRI2 (1 up, 2 down); PMID 17945424, 21848922, 19571123, 19204188
- TH (tyrosine hydroxylase): ExTRI2; PMID 23511121
